# neurogenic differentiation factor 1
KEGG ortholog K08033
Symbol: NEUROD1

## Pathways
- Maturity onset diabetes of the young (map04950)

## Diseases
- Type 2 diabetes mellitus (H00409)
- Maturity onset diabetes of the young (MODY) (H00410)

## Functional classification
- KEGG Orthology (KO) > Brite Hierarchies > Protein families: genetic information processing > Transcription factors
- Transcription factors > Eukaryotic type > Basic helix-loop-helix (bHLH) > Tal/Twist/Atonal/Hen, Atonal

## Genes in model organisms
- Homo sapiens (human): NEUROD1
- Mus musculus (house mouse): Neurod1
- Rattus norvegicus (rat): Neurod1
- Danio rerio (zebrafish): neurod1

## References
- Lee JE et al. Conversion of Xenopus ectoderm into neurons by NeuroD, a basic helix-loop-helix protein. Science 268:836-44 (1995) PMID:7754368
